Organism: Pseudomonas aeruginosa PAO1
Source: PAMDB

Proteins
Ureidoglycolate hydrolase (allA, PA1514); allantoicase (alc, PA1515); N-carbamoyl-beta-alanine amidohydrolase hydantoinase (PA0444); urease alpha subunit (ureC, PA4868); urease beta subunit (ureB, PA4867); urease gamma subunit (ureA, PA4865)

Metabolites
S-ureidoglycine; ammonium; CO2; H2O; (S)-(+)-allantoin; H+; allantoate; S-ureidoglycolate; urea; glyoxylate

Reactions of these enzymes among the pathway's metabolites
1. allantoate + H2O => S-ureidoglycolate + urea; enzyme: allantoicase (alc)
2. urea + 2 H+ + H2O => 2 ammonium + CO2; enzyme: urease alpha subunit (ureC), urease beta subunit (ureB), urease gamma subunit (ureA)

Pathway: superpathway of allantoin degradation in plants (URDEGR-PWY)